Organism: Saccharomyces cerevisiae
Source: UbiBrowser, known E3 ligase substrates

Substrates (3):
- CLB1 (B-type cyclin CLB1): PMID 22199232
- CLB5 (B-type cyclin CLB5): PMID 22199232
- PDS1 (securin): PMID 22199232

E3 family: Other
E3 ubiquitin ligase: AMA1 (Ama1p)
